Magnesium Oxide
Homo sapiens, Comparative Toxicogenomics Database, MeSH D008277

Interactions in context:
- Magnesium Oxide analog inhibits the reaction [Diazinon results in increased expression of BAX mRNA] (PMID 27920530)
- [Selenium analog co-treated with Magnesium Oxide analog] inhibits the reaction [Diazinon results in increased expression of BAX mRNA] (PMID 27920530)
- Magnesium Oxide analog inhibits the reaction [Diazinon results in decreased expression of BCL2 mRNA] (PMID 27920530)
- [Selenium analog co-treated with Magnesium Oxide analog] inhibits the reaction [Diazinon results in decreased expression of BCL2 mRNA] (PMID 27920530)
- Magnesium Oxide analog inhibits the reaction [Diazinon results in decreased expression of BIRC5 mRNA] (PMID 27920530)
- [Selenium analog co-treated with Magnesium Oxide analog] inhibits the reaction [Diazinon results in decreased expression of BIRC5 mRNA] (PMID 27920530)
- Magnesium Oxide analog inhibits the reaction [Diazinon results in increased activity of CASP3 protein] (PMID 27920530)
- Magnesium Oxide analog inhibits the reaction [Diazinon results in increased expression of CASP3 mRNA] (PMID 27920530)
- [Selenium analog co-treated with Magnesium Oxide analog] inhibits the reaction [Diazinon results in increased expression of CASP3 mRNA] (PMID 27920530)
- Magnesium Oxide analog inhibits the reaction [Diazinon results in increased expression of CASP8 mRNA] (PMID 27920530)
- Magnesium Oxide analog inhibits the reaction [Diazinon results in increased activity of CASP9 protein] (PMID 27920530)
- Magnesium Oxide analog inhibits the reaction [Diazinon results in increased expression of CASP9 mRNA] (PMID 27920530)
- Selenium analog inhibits the reaction [Magnesium Oxide analog inhibits the reaction [Diazinon results in increased expression of CASP9 mRNA]] (PMID 27920530)
- Magnesium Oxide analog inhibits the reaction [Diazinon results in increased expression of CFLAR mRNA] (PMID 27920530)
- [Selenium analog co-treated with Magnesium Oxide analog] inhibits the reaction [Diazinon results in increased expression of CFLAR mRNA] (PMID 27920530)
- Magnesium Oxide analog inhibits the reaction [Diazinon results in increased expression of CYCS mRNA] (PMID 27920530)
- [Selenium analog co-treated with Magnesium Oxide analog] inhibits the reaction [Diazinon results in increased expression of CYCS mRNA] (PMID 27920530)
- Magnesium Oxide promotes the reaction [Diazinon results in decreased expression of FADD mRNA] (PMID 27920530)
- [Selenium analog co-treated with Magnesium Oxide analog] promotes the reaction [Diazinon results in decreased expression of FADD mRNA] (PMID 27920530)
- Magnesium Oxide analog inhibits the reaction [Diazinon results in increased expression of FAS mRNA] (PMID 27920530)
- [Selenium analog co-treated with Magnesium Oxide analog] inhibits the reaction [Diazinon results in increased expression of FAS mRNA] (PMID 27920530)
- [Selenium analog co-treated with Magnesium Oxide analog] promotes the reaction [Diazinon results in decreased expression of FASLG mRNA] (PMID 27920530)
- Magnesium Oxide analog inhibits the reaction [Diazinon results in decreased secretion of INS protein] (PMID 27920530)
- Magnesium Oxide analog inhibits the reaction [Diazinon results in decreased secretion of INS protein alternative form] (PMID 27920530)
- [Selenium analog co-treated with Magnesium Oxide analog] inhibits the reaction [Diazinon results in decreased secretion of INS protein] (PMID 27920530)
- [Selenium analog co-treated with Magnesium Oxide analog] inhibits the reaction [Diazinon results in decreased secretion of INS protein alternative form] (PMID 27920530)
- Magnesium Oxide analog promotes the reaction [Diazinon results in decreased expression of TNFRSF10A mRNA] (PMID 27920530)
- Magnesium Oxide analog inhibits the reaction [Diazinon results in increased expression of TNFRSF1A mRNA] (PMID 27920530)
- [Selenium analog co-treated with Magnesium Oxide analog] inhibits the reaction [Diazinon results in increased expression of TNFRSF1A mRNA] (PMID 27920530)
- Magnesium Oxide analog inhibits the reaction [Diazinon results in increased expression of TP53 mRNA] (PMID 27920530)
- [Selenium analog co-treated with Magnesium Oxide analog] inhibits the reaction [Diazinon results in increased expression of TP53 mRNA] (PMID 27920530)
- Magnesium Oxide analog inhibits the reaction [Diazinon results in increased expression of TRAF2 mRNA] (PMID 27920530)

Effects on cell and tissue processes:
- Magnesium Oxide analog inhibits the reaction [Diazinon results in increased apoptotic process], in Pancreas, Cell Line, Tumor (PMID 27920530)
- [Selenium analog co-treated with Magnesium Oxide analog] inhibits the reaction [Diazinon results in increased apoptotic process], in Pancreas, Cell Line, Tumor (PMID 27920530)
